Relations of Homo sapiens LEMD3 in Comparative Toxicogenomics Database, through Pathway Commons
This database curates links between chemicals and genes. Its gene-to-gene pairs are inferred by rule, often only because both genes are linked to the same chemical, so the cited papers may not show a direct effect.

LEMD3 has its state changed by AQP7 [PMID 11972053, 32406909]; AQP9 [PMID 11972053, 19341753, 32406909]; AS3MT [PMID 28537708, 32406909]; CTSL [PMID 23968587, 32406909]; GSTO1 [PMID 16930657, 32406909]; PNP [PMID 12928150, 19248796, 32406909]; SLCO1B1 [PMID 16479312, 32406909].
LEMD3 is affected by FR900359 [PMID 37730182]; Zinc deficiency [PMID 22171008]; arsenite(3-) [PMID 32406909]; atrazine [PMID 22378314]; benzo[a]pyrene [PMID 27901495]; caffeine [PMID 35688186]; cisplatin [PMID 27392435]; dicrotophos [PMID 28302478]; doxorubicin [PMID 29803840]; ivermectin [PMID 32959892]; valproic acid [PMID 23179753, 25979313].
LEMD3 is in a complex with G3BP1.